# Aromatized C-1027 chromophore
KEGG compound C11442

Properties:
  Formula: C43H44ClN3O13
  Exact mass: 845.2563
  Mol weight: 846.27

Pathways:
  Biosynthesis of enediyne antibiotics (map01059)
  Biosynthesis of secondary metabolites (map01110)

Cross-references:
  PubChem: 13614
  ChEBI: 2840
  PDB-CCD: ROM[PDBj]
  J-GLOBAL: J1.283.610D
